ATP6V1A: pathway-derived functional interactions
Reactome functional interaction network. Organism: Homo sapiens.

- ATP6V1A is acted on by [activation] CASTOR1, CASTOR2, FLCN, FNIP1, FNIP2, SAMTOR, SESN1, SESN2.
- ATP6V1A is functionally linked, without direction, to [activation, inhibition] DEPDC5, ITFG2, KICS2, KPTN, MIOS, NPRL2, NPRL3, SEC13, SEH1L, SZT2, WDR24, WDR59.
- ATP6V1A is functionally linked, without direction, to [same complex, shared input] ATP6AP1, MLST8, MTOR, RHEB, RPTOR, SLC38A9.
- ATP6V1A is functionally linked, without direction, to [same complex] ATP6V0A1, ATP6V0A2, ATP6V0A4, ATP6V0B, ATP6V0C, ATP6V0D1, ATP6V0D2, ATP6V0E1, ATP6V0E2, ATP6V1B1, ATP6V1B2, ATP6V1C1, ATP6V1C2, ATP6V1D, ATP6V1E1, ATP6V1E2, ATP6V1F, ATP6V1G1, ATP6V1G2, ATP6V1G3, ATP6V1H, LAMTOR1, LAMTOR2, LAMTOR3, LAMTOR4, LAMTOR5, RRAGA, RRAGB, RRAGC, RRAGD, TCIRG1.
- ATP6V1A is inhibited by (-) [inhibition] SH3BP4.